MNXR164429: reaction in the MetaNetX namespace

Reaction: 2-cis-(+)-abscisic aldehyde + an oxidized flavin + 2 H2O = a reduced flavin + O2 + abscisic alcohol
Not balanced or not checked.
Compounds:
- 2-cis-(+)-abscisic aldehyde (MNXM1998; chebi:31157), C15H20O3, charge 0, SMILES CC1=CC(=O)CC(C)(C)[C@@]1(O)/C=C/C(C)=C\C=O
- an oxidized flavin (MNXM729100; chebi:60531), C12H8N4O2*, charge -1, SMILES [*]N1C2=CC(C)=C(C)C=C2N=C2C(=O)[N-]C(=O)N=C21
- H2O (WATER; mnx:WATER), H2O, charge 0, SMILES [H]O[H]
- a reduced flavin (MNXM728238; chebi:62787), C12H11N4O2*, charge 0, SMILES [*]N1C2=CC(C)=C(C)C=C2NC2=C1NC(=O)NC2=O
- O2 (MNXM735438; chebi:15379), O2, charge 0, SMILES O=O
- abscisic alcohol (MNXM739535; chebi:22145), C15H22O3, charge 0, SMILES CC1=CC(=O)CC(C)(C)[C@@]1(O)/C=C/C(C)=C\CO

The same reaction in each source database:
- MetaCyc RXN-19717: cis-abscisic alcohol + a reduced [NADPH-hemoprotein reductase] + dioxygen => (+)-cis-abscisic aldehyde + an oxidized [NADPH-hemoprotein reductase] + 2 H2O
